A human gene variant entry

Variations:
  mutations; OmimVar: 600722

Networks:
  Lysosome (nt06551)

Diseases:
  Santavuori-Haltia disease (H02277)

This variant is PPT1 mutation.
KEGG variant 5538v1, Homo sapiens
Type: Loss of function
Gene: PPT1  palmitoyl-protein thioesterase 1 isoform 1 precursor

References:
  Mitchison HM et al. Mutations in the palmitoyl-protein thioesterase gene (PPT; CLN1) causing juvenile neuronal ceroid lipofuscinosis with granular osmiophilic deposits. Hum Mol Genet 7:291-7 (1998) PMID:9425237
